5alpha-dihydrodeoxycorticosterone:NADP+ delta4-oxidoreductase
KEGG reaction R08954

Equation:
11-Deoxycorticosterone + NADPH + H+ <=> 5alpha-Dihydrodeoxycorticosterone + NADP+

Compounds:
NADPH (C00005, C21H30N7O17P3)
NADP+ (C00006, C21H29N7O17P3)
H+ (C00080, H)
11-Deoxycorticosterone (C03205, C21H30O3)
5alpha-Dihydrodeoxycorticosterone (C18040, C21H32O3)

Substrate-product pairs:
NADPH / NADP+ (RC00001)
11-Deoxycorticosterone / 5alpha-Dihydrodeoxycorticosterone (RC00145)

Pathways:
Steroid hormone biosynthesis (map00140)

Enzymes:
1.3.1.31 2-enoate reductase (EC 1.3.1.22)

Orthologs:
3-oxo-5-alpha-steroid 4-dehydrogenase 1 (SRD5A1, K12343): human SRD5A1
3-oxo-5-alpha-steroid 4-dehydrogenase 2 (SRD5A2, K12344): human SRD5A2
3-oxo-5-alpha-steroid 4-dehydrogenase 3 / polyprenol reductase (SRD5A3, K12345): human SRD5A3; budding yeast DFG10; Arabidopsis AT1G72590, AT2G16530
